Organism: Plasmodium falciparum 3D7
Source: Malaria Parasite Metabolic Pathways (MPMP)

Proteins in the map:
- PF3D7_0621000

Pathway name: b cell
